Metabolic pathway of the novel vitamin A5/X / provitamin A5/X pathway
Vitamin A5/X, a New Food to Lipid Hormone Concept for a Nutritional Ligand to Control RXR-Mediated Signaling. Wojciech Krężel, et al. Nutrients. 2021 Mar;13(3):925. PMC7999121, F5

Metabolic pathway of the novel vitamin A5/X / provitamin A5/X pathway. Simplified metabolic pathway including structural formula starting from nutritionally derived carotenoids and retinoids and key metabolites of the vitamin A1 cluster pathway on the left side and colored in blue background: all-trans-retinyl ester (ATROL-ES), all-trans-retinol (ATROL), all-trans-β,β-carotene (ATBC), 9-cis-β,β-carotene (9CBC) to all-trans-retinal (ATRAL) and all-trans-retinoic acid (ATRA) as the bioactive metabolites of the vitamin A1 cluster pathway. On the right side, and colored in reddish background, the novel claimed vitamin A5/X cluster pathway with 9CBC as a partial vitamin A1 / A5/X derivative representing the indirect nutritional vitamin A5/X precursor, with 9-cis-13,14-dihydroretinyl esters (9CDHROL-ES) as well as the direct nutritional precursor vitamin A5/X alcohol 9-cis-13,14-dihydroretinol (9CDHROL) and the provitamin A5/X carotenoid 9-cis-13,14-dihydro-β,β-carotene (9CDHBC), which can be transformed to the lipid hormone - vitamin A5/X acid 9-cis-13,14-dihydroretinoic acid (9CDHRA) as the resulting bioactive and endogenous RXR-ligand. In addition, direct 9CDHRA-precursors 9-cis-13,14-dihydroretinoyl ester (9CDHRA-ES) were still not endogenously identified.

Possible Homo sapiens genes, matched automatically to the figure's text: RXRB, RXRG, RXRA, RARA, RARB, RARG
